A mathematical model (Homo sapiens)

Compartments: blood (size 1) BTO:0000089; cytosol (size 1) GO:0005829; mitochondrion (size 1) GO:0005739; cell (size 1) GO:0005623

Species
- b_Methionine: symbol b_met; in blood; initial 7.5; fixed; KEGG C01733; CHEBI:16811
- b_Serine: symbol b_ser; in blood; initial 37.5; fixed; CHEBI:17822; KEGG C00716
- b_Glycine: symbol b_gly; in blood; initial 218.733; CHEBI:15428; KEGG C00037
- b_Glutamate: symbol b_glu; in blood; initial 60.4652; CHEBI:18237; KEGG C00302
- b_Cysteine: symbol b_cys; in blood; initial 183.099; KEGG C00736; CHEBI:15356
- b_GSSG: symbol b_gsg; in blood; initial 0.472633; CHEBI:17858; KEGG C00127
- b_GSH: symbol b_gsh; in blood; initial 12.5471; KEGG C00051; CHEBI:16856
- GAR: in cytosol; initial 10; fixed; CHEBI:18349; KEGG C003838
- NADPH: in cytosol; initial 50; fixed; KEGG C00005; CHEBI:16474
- Betaine: symbol BET; in cytosol; initial 50; fixed; CHEBI:17750; KEGG C00719
- dUMP: symbol DUMP; in cytosol; initial 20; fixed; KEGG C00365; CHEBI:17622
- H2O2: in cytosol; initial 0.01; fixed; CHEBI:16240; KEGG C00027
- c_THF: symbol c_thf; in cytosol; initial 4.02509; CHEBI:15635; KEGG C00101
- c_5-methyl-THF: symbol c_5mf; in cytosol; initial 5.3608; CHEBI:15641; KEGG C00440
- c_5-10-methylene-THF: symbol c_2cf; in cytosol; initial 0.463963; CHEBI:1989; KEGG C00143
- c_5-10-methenyl-THF: symbol c_1cf; in cytosol; initial 0.259498; PubChem 644350
- c_10-formyl-THF: symbol c_10f; in cytosol; initial 3.2554; CHEBI:15637; KEGG C00234
- c_DHF: symbol c_dhf; in cytosol; initial 0.0352527; KEGG C00415; CHEBI:15633
- AICAR: symbol aic; in cytosol; initial 0.944677; KEGG C04677; CHEBI:18406
- c_Glutamate: symbol c_glu; in cytosol; initial 3236.78; KEGG C00302; CHEBI:18237
- c_Cysteine: symbol c_cys; in cytosol; initial 179.792; CHEBI:15356; KEGG C00736
- Glutamyl-Cysteine: symbol glc; in cytosol; initial 9.60707; KEGG C00669; CHEBI:17515
- c_Glycine: symbol c_gly; in cytosol; initial 927.56; KEGG C00037; CHEBI:15428
- c_GSSG: symbol c_gsg; in cytosol; initial 59.8063; CHEBI:17858; KEGG C00127
- c_GSH: symbol c_gsh; in cytosol; initial 6272.51; KEGG C00051; CHEBI:16856
- Cystathionine: symbol cyt; in cytosol; initial 32.3048; PubChem 834
- Homocysteine: symbol hcy; in cytosol; initial 1.02425; CHEBI:17230; KEGG C05330
- c_Serine: symbol c_ser; in cytosol; initial 571.225; CHEBI:17822; KEGG C00716
- SAH: symbol sah; in cytosol; initial 15.5627; CHEBI:16680; KEGG C00021
- SAM: symbol sam; in cytosol; initial 65.0614; KEGG C00019; CHEBI:15414
- c_Methionine: symbol met; in cytosol; initial 50.6007; CHEBI:16811; KEGG C01733
- c_Formate: symbol c_coo; in cytosol; initial 13.9758; KEGG C00058; CHEBI:15740
- dcSAM: symbol species_1; in cytosol; initial 0.0111786; CHEBI:15625
- Putrescine: symbol species_2; in cytosol; initial 98.2036; CHEBI:17148
- Spermine: symbol species_3; in cytosol; initial 61.3595; CHEBI:15746
- Spermidine: symbol species_4; in cytosol; initial 79.5918; CHEBI:16610
- Acetylspermine: symbol species_5; in cytosol; initial 0.0272743; CHEBI:17312
- Acetylspermidine: symbol species_6; in cytosol; initial 0.903751; CHEBI:17927
- Ornithine: symbol species_7; in cytosol; initial 300; fixed; CHEBI:18257
- Acetyl-CoA: symbol species_8; in cytosol; initial 38.8334; CHEBI:15351
- CoA: symbol species_9; in cytosol; initial 160.667; CHEBI:15346
- CO2: symbol CO; in mitochondrion; initial 0; fixed; CHEBI:16526; KEGG C00011
- m_THF: symbol m_thf; in mitochondrion; initial 20.9894; CHEBI:15635; KEGG C00101
- m_5-10-methylene-THF: symbol m_2cf; in mitochondrion; initial 1.6673; KEGG C00143; CHEBI:1989
- m_5-10-methenyl-THF: symbol m_1cf; in mitochondrion; initial 1.55022; PubChem 644350
- m_10-formyl-THF: symbol m_10f; in mitochondrion; initial 15.9931; CHEBI:15637; KEGG C00234
- m_Serine: symbol m_ser; in mitochondrion; initial 2150.06; CHEBI:17822; KEGG C00716
- m_Glycine: symbol m_gly; in mitochondrion; initial 2043.47; KEGG C00037; CHEBI:15428
- m_Formate: symbol m_coo; in mitochondrion; initial 58.371; CHEBI:15740; KEGG C00058
- Folate: symbol Fol; in cell; initial 20.1; fixed; CHEBI:27470; KEGG C00504
- Formaldehyde: symbol HCHO; in cell; initial 500; fixed; CHEBI:16842; KEGG C00067
- Sarcosine: symbol src; in cell; initial 8.25411; KEGG C00213; CHEBI:15611
- Dimethylglycine: symbol dmg; in cell; initial 0.677559; CHEBI:17724; KEGG C01026

Reactions
1. b_gsh_decomp: b_GSH <=> b_Cysteine + b_Glycine + b_Glutamate
   modifier: b_GSH
   rate = blood * function_4_b_gsh_decomp_1(b_gsh)
   GO:0006751
2. b_gsg_decomp: b_GSSG <=> 2 b_Cysteine + 2 b_Glycine + 2 b_Glutamate
   modifier: b_GSSG
   rate = blood * function_4_b_gsg_decomp_1(b_gsg)
   GO:0006751
3. b_cys_cystine_conv: b_Cysteine => (nothing)
   modifier: b_Cysteine
   rate = blood * function_4_b_cys_cystine_conv_1(b_cys)
   GO:0019456
4. b_cys_loss: b_Cysteine => (nothing)
   modifier: b_Cysteine
   rate = blood * function_4_b_cys_loss_1(b_cys)
   GO:0009093
5. b_glu_loss: b_Glutamate => (nothing)
   modifier: b_Glutamate
   rate = blood * function_4_b_glu_loss_1(b_glu)
   GO:0006538
6. b_gly_loss: b_Glycine => (nothing)
   modifier: b_Glycine
   rate = blood * function_4_b_gly_loss_1(b_gly)
   GO:0006546
7. b_gsh_loss: b_GSH => (nothing)
   modifier: b_GSH
   rate = blood * function_4_b_gsh_loss_1(b_gsh)
   GO:0006751
8. b_gsg_loss: b_GSSG => (nothing)
   modifier: b_GSSG
   rate = blood * function_4_b_gsg_loss_1(b_gsg)
   GO:0006751
9. b_cys_import: (nothing) => b_Cysteine
   rate = blood * Constant_flux__reversible(V_oCys_b)
   GO:0042883
10. b_gly_import: (nothing) => b_Glycine
   rate = blood * Constant_flux__reversible(V_oGly_b)
   GO:0015816
11. b_glu_import: (nothing) => b_Glutamate
   rate = blood * Constant_flux__reversible(V_oGlu_b)
   GO:0015813
12. V_c_gshHb: c_GSH <=> b_GSH
   modifier: c_GSH
   rate = function_4_V_c_gshHb_1(K_gshHb, V_gshHb, c_gsh, cytosol)
   GO:0034635
13. V_c_gshLb: c_GSH <=> b_GSH
   modifier: c_GSH
   rate = function_4_V_c_gshLb_1(K_gshLb, V_gshLb, c_gsh, cytosol, h_gshLb)
   GO:0034635
14. V_c_gsgHb: c_GSSG <=> b_GSSG
   modifier: c_GSSG
   rate = function_4_V_c_gsgHb_1(K_gsgHb, V_gsgHb, c_gsg, cytosol)
   GO:0034635
15. V_c_gsgLb: c_GSSG <=> b_GSSG
   modifier: c_GSSG
   rate = function_4_V_c_gsgLb_1(K_gsgLb, V_gsgLb, c_gsg, cytosol)
   GO:0034635
16. V_b_CYS_c: b_Cysteine <=> c_Cysteine
   modifier: b_Cysteine
   rate = function_4_V_b_CYS_c_1(K_bcysc, V_bcysc, b_cys, cytosol)
   GO:0042883
17. V_b_GLU_c: b_Glutamate <=> c_Glutamate
   modifiers: b_Glutamate, c_Glutamate
   rate = function_4_V_b_GLU_c_1(K_bglutc, V_bglutc, b_glu, c_glu, cytosol, k_out_glu)
   GO:0015813
18. V_b_GLY_c: b_Glycine <=> c_Glycine
   modifiers: b_Glycine, c_Glycine
   rate = function_4_V_b_GLY_c_1(K_bglyc, V_bglyc, b_gly, c_gly, cytosol, k_out_gly)
   GO:0015816
19. V_b_SER_c: b_Serine <=> c_Serine
   modifiers: b_Serine, c_Serine
   rate = function_4_V_b_SER_c_1(K_bserc, V_bserc, b_ser, c_ser, cytosol, k_out_ser)
   GO:0032329
20. V_b_MET_c: b_Methionine <=> c_Methionine
   modifiers: b_Methionine, c_Methionine
   rate = function_4_V_b_MET_c_1(K_bmetc, V_bmetc, b_met, cytosol, k_out_met, met)
   GO:0015821
21. VmFTD: m_10-formyl-THF <=> m_THF
   modifier: m_10-formyl-THF
   rate = mito * function_4_VmFTD_1(K_10f_FTD, Vm_mFTD, m_10f)
   KEGG R00941
22. VmSHMT: m_THF + m_Serine <=> m_Glycine + m_5-10-methylene-THF
   modifiers: m_5-10-methylene-THF, m_Glycine, m_Serine, m_THF
   rate = mito * function_4_VmSHMT_1(K_2cf_SHMT, K_gly_SHMT, K_ser_SHMT, K_thf_SHMT, Vf_mSHMT, Vr_mSHMT, m_2cf, m_gly, m_ser, m_thf)
   KEGG R00945
23. VmFTS: m_THF + m_Formate <=> m_10-formyl-THF
   modifiers: m_10-formyl-THF, m_Formate, m_THF
   rate = mito * function_4_VmFTS_1(K_10f_mFTS, K_coo_mFTS, K_thf_mFTS, Vf_mFTS, Vr_mFTS, m_10f, m_coo, m_thf)
   KEGG R00944
24. VmNE: m_THF + Formaldehyde <=> m_5-10-methylene-THF
   modifiers: Formaldehyde, m_5-10-methylene-THF, m_THF
   rate = function_4_VmNE_1(HCHO, k1_mNE, k2_mNE, m_2cf, m_thf, mito)
   KEGG R09093
25. V_GDC: m_THF + m_Glycine <=> m_5-10-methylene-THF + CO2
   modifiers: m_Glycine, m_THF
   rate = mito * function_4_V_GDC_1(K_gly_GDC, K_thf_GDC, Vm_GDC, m_gly, m_thf)
26. V_SDH: m_THF + Sarcosine <=> m_5-10-methylene-THF + m_Glycine
   modifiers: m_THF, Sarcosine
   rate = function_4_V_SDH_1(K_src_SDH, K_thf_SDH, Vm_SDH, m_thf, mito, src)
27. V_DMGD: m_THF + Dimethylglycine <=> m_5-10-methylene-THF + Sarcosine
   modifiers: Dimethylglycine, m_THF
   rate = function_4_V_DMGD_1(K_dmg_DMGD, K_thf_DMGD, Vm_DMGD, dmg, m_thf, mito)
28. VmMTD: m_5-10-methylene-THF <=> m_5-10-methenyl-THF
   modifiers: m_5-10-methenyl-THF, m_5-10-methylene-THF
   rate = mito * function_4_VmMTD_1(K_1cf_MTD, K_2cf_MTD, Vf_mMTD, Vr_MTD, m_1cf, m_2cf)
29. VmMTCH: m_5-10-methenyl-THF <=> m_10-formyl-THF
   modifiers: m_10-formyl-THF, m_5-10-methenyl-THF
   rate = mito * function_4_VmMTCH_1(K_10f_MTCH, K_1cf_MTCH, Vf_mMTCH, Vr_MTCH, m_10f, m_1cf)
30. VmSERc: 3 m_Serine <=> c_Serine
   modifiers: c_Serine, m_Serine
   rate = function_4_VmSERc_1(K_cser, K_mser, V_cser, V_mser, c_ser, cytosol, m_ser, mito)
31. VmHCOOHc: 3 m_Formate <=> c_Formate
   modifiers: c_Formate, m_Formate
   rate = function_4_VmHCOOHc_1(c_coo, cytosol, k_in_coo, k_out_coo, m_coo, mito)
32. VmGLYc: 3 m_Glycine <=> c_Glycine
   modifiers: c_Glycine, m_Glycine
   rate = function_4_VmGLYc_1(K_cgly, K_mgly, V_cgly, V_mgly, c_gly, cytosol, m_gly, mito)
33. V_MS: c_5-methyl-THF + Homocysteine <=> c_THF + c_Methionine
   modifiers: H2O2 (lowers the rate), c_5-methyl-THF, Homocysteine
   rate = cytosol * function_4_V_MS_1(H2O2, K_5mf_MS, K_hcy_MS, Ki_MS, Vm_MS, c_5mf, hcy, ssH2O2)
34. V_DHFR: c_DHF + NADPH <=> c_THF
   modifiers: NADPH, c_DHF
   rate = cytosol * function_4_V_DHFR_1(K_NADPH_DHFR, K_dhf_DHFR, NADPH, Vm_DHFR, c_dhf)
35. VcFTD: c_10-formyl-THF <=> c_THF
   modifier: c_10-formyl-THF
   rate = cytosol * function_4_VcFTD_1(K_10f_FTD, Vm_cFTD, c_10f)
36. V_PGT: c_10-formyl-THF + GAR <=> AICAR + c_THF
   modifiers: GAR, c_10-formyl-THF
   rate = cytosol * function_4_V_PGT_1(GAR, K_10f_PGT, K_GAR_PGT, Vm_PGT, c_10f)
37. VcFTS: c_THF + c_Formate <=> c_10-formyl-THF
   modifiers: c_Formate, c_THF
   rate = cytosol * function_4_VcFTS_1(K_coo_cFTS, K_thf_cFTS, Vm_cFTS, c_coo, c_thf)
38. VcSHMT: c_Serine + c_THF <=> c_Glycine + c_5-10-methylene-THF
   modifiers: c_5-10-methylene-THF, c_Glycine, c_Serine, c_THF
   rate = cytosol * function_4_VcSHMT_1(K_2cf_SHMT, K_gly_SHMT, K_ser_SHMT, K_thf_SHMT, Vf_cSHMT, Vr_cSHMT, c_2cf, c_gly, c_ser, c_thf)
39. VcNE: c_THF + Formaldehyde <=> c_5-10-methylene-THF
   modifiers: Formaldehyde, c_5-10-methylene-THF, c_THF
   rate = function_4_VcNE_1(HCHO, c_2cf, c_thf, cytosol, k1_cNE, k2_cNE)
40. V_TS: dUMP + c_5-10-methylene-THF <=> c_DHF
   modifiers: dUMP, c_5-10-methylene-THF
   rate = cytosol * function_4_V_TS_1(DUMP, K_2cf_TS, K_DUMP_TS, Vm_TS, c_2cf)
   KEGG R02101
41. V_MTHFR: c_5-10-methylene-THF + NADPH <=> c_5-methyl-THF
   modifiers: SAH (raises the rate), SAM (lowers the rate), NADPH, c_5-10-methylene-THF
   rate = cytosol * function_4_V_MTHFR_1(K_2cf_MTHFR, K_NADPH_MTHFR, NADPH, Vm_MTHFR, c_2cf, sah, sam)
   KEGG R01220
42. VcMTD: c_5-10-methylene-THF <=> c_5-10-methenyl-THF + NADPH
   modifiers: c_5-10-methenyl-THF, c_5-10-methylene-THF
   rate = cytosol * function_4_VcMTD_1(K_1cf_MTD, K_2cf_MTD, Vf_cMTD, Vr_cMTD, c_1cf, c_2cf)
   KEGG R01220
43. VcMTCH: c_5-10-methenyl-THF <=> c_10-formyl-THF
   modifiers: c_10-formyl-THF, c_5-10-methenyl-THF
   rate = cytosol * function_4_VcMTCH_1(K_10f_MTCH, K_1cf_MTCH, Vf_cMTCH, Vr_MTCH, c_10f, c_1cf)
   KEGG R01655
44. V_ART: c_10-formyl-THF + AICAR <=> c_THF
   modifiers: AICAR, c_10-formyl-THF
   rate = cytosol * function_4_V_ART_1(K_10f_ART, K_aic_ART, Vm_ART, aic, c_10f)
   KEGG R04560
45. V_BHMT: Homocysteine + Betaine <=> c_Methionine + Dimethylglycine
   modifiers: H2O2 (lowers the rate), SAH (lowers the rate), SAM (lowers the rate), Betaine, Homocysteine
   rate = function_4_V_BHMT_1(BET, H2O2, K_bet_BHMT, K_hcy_BHMT, Ki_BHMT, Vm_BHMT, cytosol, hcy, sah, sam, ssH2O2)
   KEGG R02821
46. V_MATI: c_Methionine <=> SAM
   modifiers: c_GSSG (lowers the rate), c_Methionine, SAM
   rate = cytosol * function_4_V_MATI_1(Ki_MAT1, Km_MAT1, Vm_MAT1, c_gsg, met, sam)
   KEGG R00650
47. V_MATIII: c_Methionine <=> SAM
   modifiers: c_GSSG (lowers the rate), c_Methionine, SAM
   rate = cytosol * function_4_V_MATIII_1(Ka_MAT3, Ki_MAT3, Km_MAT3, Vm_MAT3, c_gsg, met, sam)
   KEGG R00650
48. V_GNMT: SAM + c_Glycine <=> SAH + Sarcosine
   modifiers: c_5-methyl-THF (lowers the rate), c_Glycine, SAH, SAM
   rate = function_4_V_GNMT_1(K_gly_GNMT, K_sam_GNMT, Ki_GNMT, Vm_GNMT, c_5mf, c_gly, cytosol, sah, sam)
   KEGG R00367
49. V_DNMT: SAM <=> SAH
   modifiers: SAH, SAM
   rate = cytosol * function_4_V_DNMT_1(Ki_DNMT, Km_DNMT, Vm_DNMT, sah, sam)
   KEGG R00649
50. V_SAHH: SAH <=> Homocysteine
   modifiers: Homocysteine, SAH
   rate = cytosol * function_4_V_SAHH_1(K_hcy_SAHH, K_sah_SAHH, Vf_SAHH, Vr_SAHH, hcy, sah)
   KEGG R00192
51. gluconeogenesis_ser: c_Serine => (nothing)
   modifier: c_Serine
   rate = cytosol * function_4_gluconeogenesis_ser_1(c_ser)
   KEGG R0006565
52. V_CBS: Homocysteine + c_Serine <=> Cystathionine
   modifiers: H2O2 (raises the rate), SAH (raises the rate), SAM (raises the rate), c_Serine, Homocysteine
   rate = cytosol * function_4_V_CBS_1(H2O2, K_hcy_CBS, K_ser_CBS, Ka_CBS, Vm_CBS, c_ser, hcy, sah, sam, ssH2O2)
   KEGG R01289
53. V_CTGL: Cystathionine <=> c_Cysteine
   modifier: Cystathionine
   rate = cytosol * function_4_V_CTGL_1(K_cyt_CTGL, Vm_CTGL, cyt)
   KEGG R00894
54. V_GCS: c_Cysteine + c_Glutamate <=> Glutamyl-Cysteine
   modifiers: H2O2 (raises the rate), c_GSH (lowers the rate), c_Cysteine, c_Glutamate, Glutamyl-Cysteine
   rate = cytosol * function_4_V_GCS_1(H2O2, K_cys_GCS, K_glu_GCS, Ka_GCS, Ke_GCS, Ki_GCS, Kp_GCS, Vm_GCS, c_cys, c_glu, c_gsh, glc, ssH2O2)
   KEGG R00894
55. cys_usage: c_Cysteine => (nothing)
   modifier: c_Cysteine
   rate = cytosol * function_4_cys_usage_1(c_cys)
   GO:0009093
56. c_glu_usage: c_Glutamate => (nothing)
   modifier: c_Glutamate
   rate = cytosol * function_4_c_glu_usage_1(c_glu)
   GO:0006538
57. V_GS: Glutamyl-Cysteine + c_Glycine <=> c_GSH
   modifiers: c_Glycine, c_GSH, Glutamyl-Cysteine
   rate = cytosol * function_4_V_GS_1(K_glc_GS, K_gly_GS, Ke_GS, Kp_GS, Vm_GS, c_gly, c_gsh, glc)
   KEGG R00497
58. V_GPX: 2 c_GSH + H2O2 <=> c_GSSG
   modifiers: H2O2, c_GSH
   rate = cytosol * function_4_V_GPX_1(H2O2, K_H2O2_GPX, K_gsh_GPX, Vm_GPX, c_gsh)
   KEGG R00274
59. V_GR: c_GSSG + NADPH <=> 2 c_GSH
   modifiers: NADPH, c_GSSG
   rate = cytosol * function_4_V_GR_1(K_NADPH_GR, K_gsg_GR, NADPH, Vm_GR, c_gsg)
   KEGG R00115
60. c_gsh_degr: c_GSH => (nothing)
   modifier: c_GSH
   rate = cytosol * function_4_c_gsh_degr_1(c_gsh)
   GO:0006751
61. c_gsg_degr: c_GSSG => (nothing)
   modifier: c_GSSG
   rate = cytosol * function_4_c_gsg_degr_1(c_gsg)
   GO:0006751
62. V_ODC: Ornithine <=> Putrescine
   modifiers: Putrescine, Ornithine
   rate = cytosol * function_4_V_ODC_1(Kipodc, Kmodc, parameter_1, species_2, species_7)
   with Kipodc = 1300, Kmodc = 60
63. V_SAMDC: SAM <=> dcSAM
   modifiers: Spermine (lowers the rate), Putrescine (raises the rate), SAM, dcSAM
   rate = cytosol * function_4_V_SAMDC_1(Kapsamdc, Kiasamdc, Kissamdc, Kmsamdc, parameter_3, sam, species_1, species_2, species_3)
   with Kapsamdc = 0.5, Kiasamdc = 2.5, Kissamdc = 500, Kmsamdc = 50
64. V_SSAT_S: Spermine + Acetyl-CoA <=> Acetylspermine + CoA
   modifiers: Spermidine (lowers the rate), Spermine, Acetyl-CoA, CoA
   rate = cytosol * function_4_V_SSAT_S_1(C, Kmaccoassat, Kmcoassat, Kmdssat, Kmsssat, parameter_2, species_3, species_4, species_8, species_9)
   with C = 4.44, Kmaccoassat = 1.5, Kmcoassat = 40, Kmdssat = 130, Kmsssat = 35
65. V_SSAT_D: Spermidine + Acetyl-CoA <=> Acetylspermidine + CoA
   modifiers: Spermine (lowers the rate), Spermidine, Acetyl-CoA, CoA
   rate = cytosol * function_4_V_SSAT_D_1(Kmaccoassat, Kmcoassat, Kmdssat, Kmsssat, parameter_2, species_3, species_4, species_8, species_9)
   with Kmaccoassat = 1.5, Kmcoassat = 40, Kmdssat = 130, Kmsssat = 35

This is Reyes-Palomares2012 - a combined model hepatic polyamine and sulfur aminoacid metabolism - version1 (BioModels BIOMD0000000674).

Organism: Homo sapiens
Publication: PMID 21814788, PMID 18442411
Annotated as: GO:0000096, GO:0006595

Reyes-Palomares2012 - a combined model hepatic polyamine and sulfur aminoacid metabolism - version1
Mammalian polyamine metabolism consists of a bi-cycle with two required entrances, omithine and S-adenosyl methionine (SAM), and several alternative exists. The relevant regulatory roles of the short half-life enzymes ornithine decarboxylase (ODC), S-adenosyl methione decarboxylase (SAMDC) and spermindine/spermine acetyl transferase (SSAT) in polyamine metabolism are well studied, and has been modelled here.
This model is described in the article:
A combined model of hepatic polyamine and sulfur amino acid metabolism to analyze S-adenosyl methionine availability.
Reyes-Palomares A, Montañez R, Sánchez-Jiménez F, Medina MA.
Amino Acids 2012 Feb; 42(2-3): 597-610
Abstract:
Many molecular details remain to be uncovered concerning the regulation of polyamine metabolism. A previous model of mammalian polyamine metabolism showed that S-adenosyl methionine availability could play a key role in polyamine homeostasis. To get a deeper insight in this prediction, we have built a combined model by integration of the previously published polyamine model and one-carbon and glutathione metabolism model, published by different research groups. The combined model is robust and it is able to achieve physiological steady-state values, as well as to reproduce the predictions of the individual models. Furthermore, a transition between two versions of our model with new regulatory factors added properly simulates the switch in methionine adenosyl transferase isozymes occurring when the liver enters in proliferative conditions. The combined model is useful to support the previous prediction on the role of S-adenosyl methionine availability in polyamine homeostasis. Furthermore, it could be easily adapted to get deeper insights on the connections of polyamines with energy metabolism.
Notes by the author:
This model combines BIOMD0000000190 and BIOMD0000000268 from BioModels Database, both models include corrections respect to their originals publications. (part 1 of 2)